# bacillaene biosynthesis, polyketide synthase / nonribosomal peptide synthetase PksN/BaeN
KEGG ortholog K13614
Symbol: pksN, baeN

[Functional classification]
KEGG Orthology (KO) > Brite Hierarchies > Protein families: metabolism > Lipid biosynthesis proteins
KEGG Orthology (KO) > Brite Hierarchies > Protein families: metabolism > Polyketide biosynthesis proteins
Lipid biosynthesis proteins > Polyketide synthase > Modular PKS
Polyketide biosynthesis proteins > Polyketide synthase (PKS) > Modular type I PKS > trans-AT PKS > Bacillanene hybrid PKS-NRPS

[Genes in model organisms]
Bacillus subtilis subsp. subtilis 168: pksN

[Cross-references]
COG: COG3321 COG1020 COG1028 COG0236

[References]
Butcher RA et al. The identification of bacillaene, the product of the PksX megacomplex in Bacillus subtilis. Proc Natl Acad Sci U S A 104:1506-9 (2007) doi:10.1073/pnas.0610503104
Chen XH et al. Structural and functional characterization of three polyketide synthase gene clusters in Bacillus amyloliquefaciens FZB 42. J Bacteriol 188:4024-36 (2006) doi:10.1128/JB.00052-06
